Pathway figure: Macrophages and Wnts in Tissue Injury and Repair
Paper: Macrophages and Wnts in Tissue Injury and Repair. Min Hee Park, et al. Cells. 2022 Nov;11(22):3592. PMC9688352, F1
Candidate Homo sapiens genes, from OCR of the figure and alias matching: CTNNB1, GSK3B, APC, LRP5, LRP6, RYK, ROR2, RHOA, JUN

Caption: The canonical and non-canonical Wnt signaling pathways. In the canonical Wnt pathway, the Wnt signaling is activated upon binding Wnt ligands such as Wnt3a to Frizzled (FZD) and co-receptor LRP5/6. Then, the Disheveled (Dvl) recruits axis inhibition protein (Axin), the casein kinase 1 (CK1), and glycogen synthase kinase 3 β (GSK3β) to the plasma membrane, inactivating the β-catenin destruction complex and weakening phosphorylation and degradation of β-catenin. This results in the accumulation of the stabilized β-catenin in the cytoplasm and the translocation of it into the nucleus. β-catenin in the nucleus forms an active transcriptional complex with T-cell factor (TCF) and lymphoid enhancer factor (LEF), leading to canonical Wnt target gene expression. Upon the non-canonical Wnt ligands such as Wnt5a binding to the RYK/ROR2-FZD complex, Dvl is recruited, and Wnt/PCP or Wnt/Ca2+signaling pathway is activated. In the Wnt/PCP pathway, the scaffold protein Dvl stimulates the activation of the small GTPase Rho and RAC to induce Rho-associated kinase (ROCK) and c-Jun N-terminal kinase (JNK), respectively. ROCK and JNK trigger gene expression associated with cell polarization and cytoskeletal rearrangement. In the Wnt/Ca2+pathway, Dvl activates phospholipase C (PLC), stimulating 1,2-diacylglycerol (DAG) and inositol 1,4,5-triphosphate (IP3). The activated IP3 promotes the release of Ca2+ within the cytoplasm, and protein kinase C (PKC), CAMKII, and calcineurin are subsequently induced. The nuclear factor of activated T-cells (NFAT), a transcriptional factor, is then activated through dephosphorylation to induce calcium-dependent cytoskeletal and transcriptional responses.
